NEDD4L regulates ENaC (Human)
Organism: Homo sapiens
Type: Gene Ontology causal activity model
Gene products: NEDD4L, SCNN1A, SCNN1B, SCNN1G

Activities:
1. ubiquitin protein ligase activity, enabled by NEDD4L [direct assay: PMID 17502380]
   input: SCNN1A [PMID 17502380]; SCNN1B [PMID 17502380]; SCNN1G [PMID 17502380]
   occurs in: apical plasma membrane (part of epithelial cell) [PMID 18174164]
   part of: ubiquitin-dependent protein catabolic process (part of negative regulation of sodium ion import across plasma membrane) [PMID 17502380]
   directly negatively regulates (-) step 2 (sodium channel complex sodium channel activity) [direct assay: PMID 17502380]

2. sodium channel activity, enabled by sodium channel complex (made of SCNN1A, SCNN1B, SCNN1G) [direct assay: PMID 17502380, PMID 32729833]
   sodium(1+) (located in cytoplasm) => sodium(1+) (located in extracellular region) [PMID 17502380, PMID 32729833]
   occurs in: apical plasma membrane (part of epithelial cell) [PMID 18174164]
   part of: sodium ion import across plasma membrane [PMID 17502380, PMID 32729833]